Caption: Therapeutic strategies targeting metabolic vulnerabilities of GAS. The essential link between metabolism and virulence reveals actionable targets for novel anti-infective approaches. Strategic bacterial targets (dark red boxes) include scavenging pathway and metabolic enzymes. Other strategies (pink boxes), including disrupting bacterial redox balance and ATP production, or targeting host processes such as limiting host lactose generation or enhancing the production of bacterial metabolic inhibitors, may suppress virulence while reducing selective pressure for drug resistance. Created in BioRender.com
Paper: Carbon metabolism and niche adaptation in Streptococcus pyogenes pathogenesis. Wei Xu, et al. mSphere. 2026 Apr;11(4). PMC13123708, F2
Pathway figure: Therapeutic strategies targeting metabolic vulnerabilities of GAS
